Relations of Homo sapiens ZC3H4 in Comparative Toxicogenomics Database, through Pathway Commons
This database curates links between chemicals and genes. Its gene-to-gene pairs are inferred by rule, often only because both genes are linked to the same chemical, so the cited papers may not show a direct effect.

ZC3H4 has its state changed by OGA.
ZC3H4 is affected by 2,2',4,4'-Tetrabromodiphenyl ether [PMID 31675489]; 2,4,6-tribromophenol [PMID 31675489]; 2,4-dibromophenyl 2,4,6-tribromophenyl ether [PMID 31675489]; 3,3',5,5'-tetrabromobisphenol A [PMID 31675489]; 5-aza-2'-deoxycytidine [PMID 23300844]; Arsenic [PMID 25304211]; Delta(9)-tetrahydrocannabinol [PMID 29691375]; FR900359 [PMID 37730182]; acrylamide [PMID 32763439]; benzo[a]pyrene [PMID 27901495]; benzo[a]pyrene diol epoxide I [PMID 19150397, 20382639]; bisphenol A [PMID 31675489, 33376534]; butanal [PMID 26079696]; caffeine [PMID 35688186]; carbamazepine [PMID 25979313]; cisplatin [PMID 23300844, 27392435, 27594783]; coumarin [PMID 35688186]; cyclosporin A [PMID 25562108]; decabromodiphenyl ether [PMID 31675489]; dicrotophos [PMID 28302478]; enzyme inhibitor [PMID 23301498]; ethanol [PMID 29432896]; formaldehyde [PMID 20655997]; iron dichloride [PMID 35984750]; isobutanol [PMID 29432896].
ZC3H4 is affected by ivermectin [PMID 32959892]; lead(0) [PMID 28903495]; methyl methanesulfonate [PMID 23649840]; ozone [PMID 35430440]; paracetamol [PMID 21420995, 33387578]; perfluorohexanesulfonic acid [PMID 25812627]; perfluorononanoic acid [PMID 25812627]; perfluorooctane-1-sulfonic acid [PMID 25812627]; perfluorooctanoic acid [PMID 25812627]; quercetin [PMID 35688186]; ribonucleotide; sodium arsenite [PMID 34032870]; trichostatin A [PMID 28542535]; urethane [PMID 28818685]; valproic acid [PMID 29154799].